Organism: Syntrophotalea carbinolica (strain DSM 2380 / NBRC 103641 / GraBd1) (Pelobacter carbinolicus)

Member: Phosphomethylpyrimidine synthase 1, gene thiC1 (Pcar_0337), UniProt Q3A7P7, EC 4.1.99.17
  5-amino-1-(5-phospho-beta-D-ribosyl)imidazole + S-adenosyl-L-methionine = 4-amino-2-methyl-5-(phosphooxymethyl)pyrimidine + CO + 5'-deoxyadenosine + formate + L-methionine + 3 H(+) [RHEA:24840]
  Cofactors: [4Fe-4S] cluster
  Function: Catalyzes the synthesis of the hydroxymethylpyrimidine phosphate (HMP-P) moiety of thiamine from aminoimidazole ribotide (AIR) in a radical S-adenosyl-L-methionine (SAM)-dependent reaction.
  Evidence for the pathway: by sequence model
Member: Phosphomethylpyrimidine synthase 2, gene thiC2 (Pcar_2236), UniProt Q3A2D2, EC 4.1.99.17
  5-amino-1-(5-phospho-beta-D-ribosyl)imidazole + S-adenosyl-L-methionine = 4-amino-2-methyl-5-(phosphooxymethyl)pyrimidine + CO + 5'-deoxyadenosine + formate + L-methionine + 3 H(+) [RHEA:24840]
  Cofactors: [4Fe-4S] cluster
  Evidence for the pathway: by sequence model
Member: Thiazole synthase 1, gene thiG1 (Pcar_0339), UniProt Q3A7P5, EC 2.8.1.10
  [ThiS sulfur-carrier protein]-C-terminal-Gly-aminoethanethioate + 2-iminoacetate + 1-deoxy-D-xylulose 5-phosphate = [ThiS sulfur-carrier protein]-C-terminal Gly-Gly + 2-[(2R,5Z)-2-carboxy-4-methylthiazol-5(2H)-ylidene]ethyl phosphate + 2 H2O + H(+) [RHEA:26297]
  Location: Cytoplasm
  Function: Catalyzes the rearrangement of 1-deoxy-D-xylulose 5-phosphate (DXP) to produce the thiazole phosphate moiety of thiamine. Sulfur is provided by the thiocarboxylate moiety of the carrier protein ThiS. In vitro, sulfur can be provided by H(2)S.
  Evidence for the pathway: by sequence model
Member: Thiazole synthase 2, gene thiG2 (Pcar_0609), UniProt Q3A6Y9, EC 2.8.1.10
  [ThiS sulfur-carrier protein]-C-terminal-Gly-aminoethanethioate + 2-iminoacetate + 1-deoxy-D-xylulose 5-phosphate = [ThiS sulfur-carrier protein]-C-terminal Gly-Gly + 2-[(2R,5Z)-2-carboxy-4-methylthiazol-5(2H)-ylidene]ethyl phosphate + 2 H2O + H(+) [RHEA:26297]
  Location: Cytoplasm
  Evidence for the pathway: by sequence model

Pathway: thiamine diphosphate biosynthesis (cofactor biosynthesis) in Syntrophotalea carbinolica (strain DSM 2380 / NBRC 103641 / GraBd1) (Pelobacter carbinolicus).
